Sodium citrate (USP)
KEGG drug D05855

## Properties
Formula: C6H5O7. 3Na
Exact mass: 257.9728
Mol weight: 258.07

## Efficacy
Alkalizer

## Classification
Anatomical Therapeutic Chemical (ATC) classification > B BLOOD AND BLOOD FORMING ORGANS > B05 BLOOD SUBSTITUTES AND PERFUSION SOLUTIONS > B05C IRRIGATING SOLUTIONS > B05CB Salt solutions > B05CB02 Sodium citrate
Risk category of Japanese OTC drugs > Third-class OTC drugs > Inorganic and organic chemicals > Anhydrous citric acid

## Comment
Component of BSS (TN)
ATC code: B05CB02
Chemical structure group: DG00187
Product (DG00187): D01781<JP/US>
Product (mixture): D02953<US> D02954<US> D02955<US>

## Cross-references
CAS: 68-04-2
PubChem: 47207516
LigandBox: D05855
J-GLOBAL: J1.168A
